Automatic matches of the figure's words to Homo sapiens gene names (unchecked): PTEN, PDK1, RHEB, MTOR, BRSK2, BRSK1, EIF4E

Caption: Shown is the relationship among different proteins encoded by genes known to be responsible for genetic syndromes associated with activation of mTORC1. Activation of mTORC1 ultimately leads to increased protein synthesis, and thereby increased cell growth. Germline mutations that result in mTORC1 hyperactivation are therefore associated with syndromes characterized by cellular overgrowth, usually in the form of hamartomas. LKB1 also activates an mTORC1-independent pathway that controls neuronal polarity specification; it is therefore possible that the neuronal migration defects seen in individuals with PMSE may be due to effects on this pathway, and not to hyperactivation of mTOR signaling. This would explain the lack of neuronal migration defects in disorders associated with germline mutations that do not affect LKB1 localization or function. 4E-BP1, eIF4E-binding protein 1; eIF4E, eukaryotic translation initiation factor 4E; MAP, microtubule-associate protein; PDK1, phosphoinositide-dependent protein kinase–1; Rheb, Ras homolog enriched in brain; S6K1, S6 kinase, 70 kDa, polypeptide 1.
Paper: Caveat mTOR: aberrant signaling disrupts corticogenesis. Lucy R. Osborne. J Clin Invest. 2010 May 3;120(5):1392-1395. PMC2860937, F1
Pathway figure: Caveat mTOR: aberrant signaling disrupts corticogenesis
